Reaction: all-trans-beta-carotene (MNXM1108250) + O2 (MNXM735438) = echinenone (MNXM3591) + H2O (WATER)
Mass and charge balanced.
Compounds:
- all-trans-beta-carotene (MNXM1108250; chebi:17579), C40H56, charge 0, SMILES CC1=C(/C=C/C(C)=C/C=C/C(C)=C/C=C/C=C(C)/C=C/C=C(C)/C=C/C2=C(C)CCCC2(C)C)C(C)(C)CCC1
- O2 (MNXM735438; chebi:15379), O2, charge 0, SMILES O=O
- echinenone (MNXM3591; chebi:4746), C40H54O, charge 0, SMILES CC1=C(/C=C/C(C)=C/C=C/C(C)=C/C=C/C=C(C)/C=C/C=C(C)/C=C/C2=C(C)C(=O)CCC2(C)C)C(C)(C)CCC1
- H2O (WATER; mnx:WATER), H2O, charge 0, SMILES [H]O[H]

The same reaction in each source database:
- BiGG: H2O H2O + Echinenone = O2 O2 + Beta-Carotene

Names: Beta-carotene ketolase
EC numbers: 1.13.99; 1.14.99
Source identifiers: BiGG BCAROKE
MetaNetX MNXR153090
